MNXR119920: reaction in the MetaNetX namespace

Reaction: prochaetoglobosin I (MNXM1100645) + diphosphate (MNXM11) + NADP(+) (MNXM5) + AMP (MNXM728294) + a soluble [acyl-carrier protein] (MNXM740695) + H2O (WATER) = an 8,10,16-trimethyl-3-oxooctadeca-4,8,12,14,16-pentaenoyl-[acp] (MNXM147882) + ATP (MNXM3) + NADPH (MNXM738702) + L-tryptophan (MNXM741553)
Mass and charge balanced.
Compounds:
- prochaetoglobosin I (MNXM1100645; metacycM:CPD-17428), C32H38N2O2, charge 0, SMILES CC1=C[C@@H]2/C=C/C[C@H](C)/C=C(\C)CC/C=C/C(=O)[C@]23C(=O)N[C@@H](CC2=CNC4=CC=CC=C24)[C@@H]3[C@@H]1C
- diphosphate (MNXM11; chebi:33019), HO7P2, charge -3, SMILES [H]OP(=O)([O-])OP(=O)([O-])[O-]
- NADP(+) (MNXM5; chebi:58349), C21H25N7O17P3, charge -3, SMILES NC(=O)C1=CC=C[N+]([C@@H]2O[C@H](COP(=O)([O-])OP(=O)([O-])OC[C@H]3O[C@@H](N4C=NC5=C4N=CN=C5N)[C@H](OP(=O)([O-])[O-])[C@@H]3O)[C@@H](O)[C@H]2O)=C1
- AMP (MNXM728294; chebi:456215), C10H12N5O7P, charge -2, SMILES NC1=NC=NC2=C1N=CN2[C@@H]1O[C@H](COP(=O)([O-])[O-])[C@@H](O)[C@H]1O
- a soluble [acyl-carrier protein] (MNXM740695; metacycM:ACP), C14H25N3O8PS*2, charge -1, SMILES [*]N[C@@H](COP(=O)([O-])OCC(C)(C)[C@@H](O)C(=O)NCCC(=O)NCCS)C([*])=O
- H2O (WATER; mnx:WATER), H2O, charge 0, SMILES [H]O[H]
- an 8,10,16-trimethyl-3-oxooctadeca-4,8,12,14,16-pentaenoyl-[acp] (MNXM147882; metacycM:CPD-17434), C35H53N3O10PS*2, charge -1, SMILES [*]N[C@@H](COP(=O)([O-])OCC(C)(C)[C@@H](O)C(=O)NCCC(=O)NCCSC(=O)CC(=O)/C=C/CC/C(C)=C/[C@@H](C)C/C=C/C=C/C(C)=C/C)C([*])=O
- ATP (MNXM3; chebi:30616), C10H12N5O13P3, charge -4, SMILES NC1=NC=NC2=C1N=CN2[C@@H]1O[C@H](COP(=O)([O-])OP(=O)([O-])OP(=O)([O-])[O-])[C@@H](O)[C@H]1O
- NADPH (MNXM738702; chebi:57783), C21H26N7O17P3, charge -4, SMILES NC(=O)C1=CN([C@@H]2O[C@H](COP(=O)([O-])OP(=O)([O-])OC[C@H]3O[C@@H](N4C=NC5=C4N=CN=C5N)[C@H](OP(=O)([O-])[O-])[C@@H]3O)[C@@H](O)[C@H]2O)C=CC1
- L-tryptophan (MNXM741553; chebi:57912), C11H12N2O2, charge 0, SMILES [NH3+][C@@H](CC1=CNC2=C1C=CC=C2)C(=O)[O-]
EC numbers: 6.3.2

The same reaction in each source database:
- MetaCyc RXN-16181: an 8,10,16-trimethyl-3-oxooctadeca-4,8,12,14,16-pentaenoyl-[acp] + L-tryptophan + ATP + NADPH => prochaetoglobosin I + a soluble [acyl-carrier protein] + AMP + diphosphate + H2O + NADP+
